Relations of Homo sapiens TMBIM6 in Comparative Toxicogenomics Database, through Pathway Commons
Pathway Commons computed the links between genes from records about chemicals. Many just mean that two genes share a chemical or a treatment in the cited papers.

TMBIM6 has its expression controlled by NOG [PMID 27188386].
TMBIM6 is affected by 2,3,7,8-tetrachlorodibenzodioxine [PMID 20106945, 21632981]; 2-palmitoylglycerol [PMID 37199045]; acrolein [PMID 32699268]; aflatoxin B1 [PMID 27153756]; all-trans-retinoic acid [PMID 15498508]; alpha-pinene [PMID 32699268]; aristolochic acid A [PMID 33212167]; azoxystrobin [PMID 33512557]; benzo[a]pyrene [PMID 27901495]; bis(2-ethylhexyl) phthalate [PMID 31163220]; carmustine [PMID 15980968]; cyclosporin A [PMID 27989131]; deoxynivalenol [PMID 33890134]; dorsomorphin [PMID 27188386]; doxorubicin [PMID 29803840]; formaldehyde [PMID 23649840]; gallic acid [PMID 34408198]; isotretinoin [PMID 20436886]; ivermectin [PMID 32959892]; lead(0) [PMID 22313790]; methylparaben [PMID 31745603]; ozone [PMID 32699268, 35430440]; phenylmercury acetate [PMID 26272509, 27188386]; picoxystrobin [PMID 33512557]; pyrimidifen [PMID 33512557].
TMBIM6 is affected by rotenone [PMID 33512557]; sunitinib [PMID 31533062]; tamibarotene [PMID 15498508]; testosterone [PMID 33359661]; valproic acid [PMID 23179753, 26272509, 27188386]; volatile organic compound [PMID 32699268].